MNXR173191: D-xylose:NAD+ 1-oxidoreductase

Reaction: NADH (MNXM10) + D-xylono-1,5-lactone (MNXM1737) + H(+) (MNXM1) = beta-D-xylose (MNXM5071) + NAD(+) (MNXM8)
Mass and charge balanced.
Compounds:
- NADH (MNXM10; chebi:57945), C21H27N7O14P2, charge -2, SMILES NC(=O)C1=CN([C@@H]2O[C@H](COP(=O)([O-])OP(=O)([O-])OC[C@H]3O[C@@H](N4C=NC5=C4N=CN=C5N)[C@H](O)[C@@H]3O)[C@@H](O)[C@H]2O)C=CC1
- D-xylono-1,5-lactone (MNXM1737; chebi:15867), C5H8O5, charge 0, SMILES O=C1OC[C@@H](O)[C@H](O)[C@H]1O
- H(+) (MNXM1; mnx:PROTON), H, charge 1, SMILES [H+]
- beta-D-xylose (MNXM5071; chebi:28161), C5H10O5, charge 0, SMILES O[C@@H]1[C@@H](O)[C@H](O)OC[C@H]1O
- NAD(+) (MNXM8; chebi:57540), C21H26N7O14P2, charge -1, SMILES NC(=O)C1=CC=C[N+]([C@@H]2O[C@H](COP(=O)([O-])OP(=O)([O-])OC[C@H]3O[C@@H](N4C=NC5=C4N=CN=C5N)[C@H](O)[C@@H]3O)[C@@H](O)[C@H]2O)=C1
EC numbers: 1.1.1.121 (aldose 1-dehydrogenase (NAD(+)))

The same reaction in each source database:
- ModelSEED rxn15186 (D-xylose:NAD+ 1-oxidoreductase; R01429): NAD + beta-D-Xylose = NADH + H+ + D-Xylonolactone
